Curated chemical-gene interactions, Comparative Toxicogenomics Database
Organism: Mus musculus

Interactions in context:
- the compound inhibits the reaction [Zalcitabine results in decreased expression of COX1 protein] (PMID 17187420, 20032772)
- the compound inhibits the reaction [Zidovudine results in decreased expression of COX1 protein] (PMID 18163507, 20032772)
- [Pyruvic Acid co-treated with the compound co-treated with Ethidium] inhibits the reaction [Rotenone inhibits the reaction [arsenite results in increased expression of ERO1A protein]] (PMID 37659621)
- IDH2 protein mutant form results in increased abundance of the compound (PMID 27469509)
- Triazines inhibits the reaction [IDH2 protein mutant form results in increased abundance of the compound] (PMID 27469509)
- 2'-deoxyadenosine inhibits the reaction [SLC29A1 protein results in increased uptake of the compound] (PMID 11085929)
- 4-nitrobenzylthioinosine inhibits the reaction [SLC29A1 protein results in increased uptake of the compound] (PMID 11085929)
- Cytidine inhibits the reaction [SLC29A1 protein results in increased uptake of the compound] (PMID 11085929)
- Dilazep inhibits the reaction [SLC29A1 protein results in increased uptake of the compound] (PMID 11085929)
- Dipyridamole inhibits the reaction [SLC29A1 protein results in increased uptake of the compound] (PMID 11085929)
- Guanosine inhibits the reaction [SLC29A1 protein results in increased uptake of the compound] (PMID 11085929)
- Inosine inhibits the reaction [SLC29A1 protein results in increased uptake of the compound] (PMID 11085929)
- SLC29A1 protein results in increased uptake of the compound (PMID 11085929)
- Thymidine inhibits the reaction [SLC29A1 protein results in increased uptake of the compound] (PMID 11085929)
- 2'-deoxyadenosine inhibits the reaction [SLC29A2 protein results in increased uptake of the compound] (PMID 11085929)
- Adenine inhibits the reaction [SLC29A2 protein results in increased uptake of the compound] (PMID 11085929)
- Cytidine inhibits the reaction [SLC29A2 protein results in increased uptake of the compound] (PMID 11085929)
- Dipyridamole inhibits the reaction [SLC29A2 protein results in increased uptake of the compound] (PMID 11085929)
- Guanosine inhibits the reaction [SLC29A2 protein results in increased uptake of the compound] (PMID 11085929)
- Inosine inhibits the reaction [SLC29A2 protein results in increased uptake of the compound] (PMID 11085929)
- SLC29A2 protein results in increased uptake of the compound (PMID 11085929)
- Thymidine inhibits the reaction [SLC29A2 protein results in increased uptake of the compound] (PMID 11085929)
- UPP1 protein affects the abundance of the compound (PMID 15772079)
- UPP1 protein results in increased metabolism of the compound (PMID 15772079)
- [UPP1 protein results in increased metabolism of the compound] which affects the susceptibility to Fluorouracil (PMID 15772079)
- [UPP1 protein results in increased metabolism of the compound] which affects the susceptibility to Pentobarbital (PMID 15772079)

Effects on cell and tissue processes:
- the compound inhibits the reaction [Fluorouracil results in increased apoptotic process], in Intestines, Epithelial Cells (PMID 9050858)
- the compound inhibits the reaction [N(4)-hydroxycytidine results in decreased axis elongation], in Embryonal Carcinoma Stem Cells (PMID 40692086)
- [2-chloroethyl ethyl sulfide affects metabolic process] which results in increased abundance of the compound, in Plasma (PMID 34534560)
- [triptolide affects regulation of metabolic process] which results in increased abundance of the compound, in Liver (PMID 32835833)
- [4-tert-octylphenol results in increased uridine metabolic process] which results in increased abundance of the compound, in Liver (PMID 30487447)
- [decabromodiphenyl ethane affects uridine metabolic process] which results in increased abundance of the compound, in Liver (PMID 35817173)

Compound: Uridine (MeSH D014529)
